# bis-D-fructose-2',1:2,1'-dianhydride fructohydrolase
KEGG reaction R03685

Equation
Bis-D-fructose 2',1:2,1'-dianhydride + H2O <=> Inulobiose

Compounds
* H2O (C00001, H2O)
* Inulobiose (C01711, C12H22O11)
* Bis-D-fructose 2',1:2,1'-dianhydride (C04333, C12H20O10)

Substrate-product pairs
* Inulobiose / Bis-D-fructose 2',1:2,1'-dianhydride (RC00974)

Enzymes
* difructose-anhydride-I synthase (EC 4.2.1.179)

Comment
* Same as: R06161

Cross-references
* RHEA: 15044
